Organism: Homo sapiens
Modification: ubiquitination

Substrates and sites (the sources may list a subunit or partner of the modifying enzyme):
1. PTTG1: Lys9 [HPRD; PMID 11179223]

Enzyme: ANAPC1
Protein name: Anaphase-promoting complex subunit 1